Organism: Bos taurus
Type: enzyme
EC: 1.3.1.20, 1.1.1.-, 1.1.1.120, 1.1.1.119, 1.1.1.115, 1.1.1.179
General function: Involved in binding

Associated metabolites:
D-Xylose; NADP; NADPH; NAD; Pyrocatechol; trans-1,2-Dihydrobenzene-1,2-diol; D-Xylono-1,5-lactone

Protein: Trans-1,2-dihydrobenzene-1,2-diol dehydrogenase (gene DHDH, UniProt Q148L6, BMDBP00383)